Mechanism by which GAA promotes muscle development and growth through mirNA-targeted gene regulatory signaling pathway [27,43,44,47,48,49,50,51]
Analysis of microRNA Expression Profiles in Broiler Muscle Tissues by Feeding Different Levels of Guanidinoacetic Acid. Mengqian Liu, et al. Curr Issues Mol Biol. 2024 Apr;46(4). PMC11048799, F5

The mechanism by which GAA promotes muscle development and growth through mirNA-targeted gene regulatory signaling pathway [27,43,44,47,48,49,50,51]. GAA, guanidinoacetic acid; TGF-β1, Transforming Growth Factor-β1; EIF4E, Eukaryotic Translation Initiation Factor 4E; PDGFA, Platelet-derived Growth Factor A; IGF-2, Insulin-like Growth Factor-2; PDGFD, Platelet-derived Growth Factor D; HRAS, HRAS proto-oncogene

Candidate Homo sapiens genes, from OCR of the figure and alias matching: GAA, EIF4E, MTOR, IGF2, HRAS, PDGFA, PDGFD
